NINL (ninein-like)
Signalling relations curated in SPIKE. Organism: Homo sapiens.

Interacts with: ZFHX3 (Y2H) [PMID 16189514]; LRSAM1 (Y2H) [PMID 16169070]; ZNF646 (Y2H) [PMID 16189514]; MBIP (Y2H) [PMID 16189514]; FAM107A (Y2H) [PMID 16189514]; RGS2 (Y2H) [PMID 16189514]; APEX2 (Y2H) [PMID 16189514]; GCC1 (Y2H) [PMID 16189514]; AKAP17A (Y2H) [PMID 16189514]; UTP14A (Y2H) [PMID 16189514]; CLEC1B (Y2H) [PMID 16189514]; DCTN5 (Y2H) [PMID 16189514]; GPKOW (Y2H) [PMID 16189514]; KAT7 (Y2H) [PMID 16189514]; MCM10 (Y2H) [PMID 16189514]; YJU2B (Y2H) [PMID 16189514]; KANSL1 (Y2H) [PMID 16189514]; EWSR1 (Y2H) [PMID 16189514]; TCEANC (Y2H) [PMID 16189514]; CCDC33 (Y2H) [PMID 16189514]; EZH2 (Y2H) [PMID 16169070]; ELOA (Y2H) [PMID 16189514]; TNNT1 (Y2H) [PMID 16189514]; ZFC3H1 (Y2H) [PMID 16189514]; TSPYL4 (Y2H) [PMID 16189514]
Interacts with: MAD1L1 (Y2H) [PMID 16189514]; ZNF426 (Y2H) [PMID 16189514]; SYT17 (Y2H) [PMID 16189514]; RCOR3 (Y2H) [PMID 16189514]